# PBOV1
Organism: Homo sapiens
Identifier: Q9GZY1
Protein name: Prostate and breast cancer overexpressed gene 1 protein

Regulation collected from pathway and interaction resources:
1. FOXP3 (Forkhead box protein P3) regulates transcription of PBOV1 [HTRIdb; PMID 20554955]

Intercellular roles and location: intracellular, transmembrane